interleukin 19 (IL19)
Organism: Homo sapiens

Receptors in cell-cell communication lists:
- IL20RA (Interleukin-20 receptor subunit alpha): listed by Kirouac 2010